MNXR150259: R08426

Reaction: nicotinate = 3,6-dihydronicotinate
Not balanced or not checked.
Compounds:
- nicotinate (MNXM274; chebi:32544), C6H4NO2, charge -1, SMILES O=C([O-])C1=CN=CC=C1
- 3,6-dihydronicotinate (MNXM740435; metacycM:CPD-14074), C6H6NO2, charge -1, SMILES O=C([O-])C1=CCC=NC1

The same reaction in each source database:
- ModelSEED rxn12076 (R08426): 3 H+ + Niacin = 3,6-Dihydronicotinic acid
